Lactose intolerance, adult type
KEGG disease H02575
Category: Inherited metabolic disorder

Lactose intolerance, adult type is a common condition resulting from the physiological decline in activity of the lactase phlorizin hydrolase (LPH) in intestinal cells after weaning. In a minority of adults, high levels of lactase activity persist in adulthood. Several lactase persistence alleles in the MCM6 gene have been reported.

Genes
MCM6 (minichromosome maintenance complex component 6)

Pathways
DNA replication (hsa03030)
Cell cycle (hsa04110)

Subgroups
Lactase persistence

Classification
Human diseases in ICD-11 classification > 05 Endocrine, nutritional or metabolic diseases > Metabolic disorders > Disorders of metabolite absorption or transport > 5C61  Disorders of carbohydrate absorption or transport

Cross-references
ICD-11: 5C61.6
MeSH: C562601
OMIM: 223100

References
Mattar R et al. Lactose intolerance: diagnosis, genetic, and clinical factors. Clin Exp Gastroenterol 5:113-21 (2012) doi:10.2147/CEG.S32368
Enattah NS et al. Identification of a variant associated with adult-type hypolactasia. Nat Genet 30:233-7 (2002) doi:10.1038/ng826
Olds LC and Sibley E. Lactase persistence DNA variant enhances lactase promoter activity in vitro: functional role as a cis regulatory element. Hum Mol Genet 12:2333-40 (2003) doi:10.1093/hmg/ddg244
